MNXR177560: RXN-9738.c

Reaction: 3-sulfanylpropanoate + (6S)-5-methyl-5,6,7,8-tetrahydrofolate = (6S)-5,6,7,8-tetrahydrofolate + 3-(methylsulfanyl)propanoate
Mass and charge balanced.

The same reaction in each source database:
- ModelSEED rxn25796 (RXN-9738.c): Tetrahydrofolate + 3-Methylthiopropionate = 5-Methyltetrahydrofolate + 3-mercaptopropanoic acid
